Transport systems of one family in the Transporter Classification Database (P-P-bond-hydrolysis-driven transporters).

Arsenical resistance efflux pump (ATP-dependent) Bacteria; eukaryotes; archaea ArsA-ArsB of E. coli
  Substrates: arsenopyrite
  Proteins: arsA (P08690) - Arsenical pump-driving ATPase - Escherichia coli - 1 TMS - Membrane / Multi-pass membrane protein; arsB (P0AB93) - Arsenical pump membrane protein - Escherichia coli (strain K12) - 13 TMS - Cell inner membrane / Multi-pass membrane protein
  Structures: 1F48, 1IHU, 1II0, 1II9
  PMIDs: 3021763, 1704144, 7721697, 8041620, 9278503, 16738553, 1535622, 15919996

Arsenical pump, ArsA/ ArsB (12-13 TMSs) (Baker-Austin et al., 2007)
  Example: Archaea Euryarchaeota ArsA/B of Picrophilus torridus ArsA (Q6KZR9) ArsB (Q6L2Y3)
  Substrates: arsenopyrite
  Proteins: Q6KZR9 - Arsenite-transporting ATPase - Picrophilus torridus (strain ATCC 700027 / DSM 9790 / JCM 10055 / NBRC 100828); Q6L2Y3 - Arsenical pump membrane protein - Picrophilus torridus (strain ATCC 700027 / DSM 9790 / JCM 10055 / NBRC 100828) - 14 TMS
  PMIDs: 15184674

Substrates: proton

Substrates: hydron

The entry described above is The Arsenite-Antimonite (ArsAB) Efflux Family (TC 3.A.4).